Curated chemical-gene interactions, Comparative Toxicogenomics Database
Organism: Mus musculus

The compound results in decreased activity of protein:
- Il3, Kitl (PMID 16039551)

Effects on cell and tissue processes:
- the compound results in increased apoptotic DNA fragmentation, in Macrophages, Cell Line (PMID 9972138)
- the compound results in increased apoptotic process, in Macrophages, Cell Line (PMID 9972138)

Compound: tetracycline CMT-3 (MeSH C117155)
